EC 3.1.1.20: tannase (BRENDA) (part 6 of 13)
Reaction: digallate + H2O = 2 gallate

Ki:
- 0.45 mM for gallic acid (endogenous tannase); Blastobotrys adeninivorans [Boeer 2009]
- 0.49 mM for Ba2+ (40°C); Rhizopus arrhizus [Kar 2003]
- 0.5 mM for Ag+ (40°C); Rhizopus arrhizus [Kar 2003]
- 0.57 mM for Hg2+ (40°C); Rhizopus arrhizus [Kar 2003]
- 0.59 mM for Ca2+; Aspergillus niger [Bhardwaj 2003]
- 0.59 mM for CaCl2; Aspergillus sp. [Li 2006]
- 8.25 mM for Zn2+ (40°C); Rhizopus arrhizus [Kar 2003]

KM:
- Lineweaver-Burk kinetics; Lactiplantibacillus plantarum, Streptomyces sviceus [Wang 2018]
- Michaelis-Menten kinetics; Aspergillus tubingensis, Aspergillus niger [Wu 2016, Fuentes-Garibay 2015]
- kinetics; Aspergillus niger [Yu 2003]
- kinetics and thermodynamics analysis, temperature dependence of kinetic parameters on tannic acid hydrolysis, overview; Aspergillus oryzae [Abdel-Naby 2016]
- 0.000011 mM for Tannic acid (free enzyme, pH 5.0, 30°C); Aspergillus niger [Yu 2003]
- 0.000041 mM for Tannic acid (immobilized enzyme, pH 6.0, 40°C); Aspergillus niger [Yu 2003]
- 0.00061 mM for tannin; Paecilomyces variotii [Battestin 2007b]
- 0.0014 mM for Tannic acid (pH 6.5, 35°C); Streptomyces sp. [Roy 2018]
- 0.00337 mM for Tannic acid (pH and temperature not specified in the publication); Enterobacter cloacae [Jana 2014]
- 0.005 mM for epigallocatechin-3-O-(3-O-methyl) gallate (in 50 mM Tris-HCl (pH 8.0), at 37°C); Lactiplantibacillus pentosus [Ueda 2014]
- 0.03 mM for epicatechin gallate (in 50 mM Tris-HCl (pH 8.0), at 37°C); Lactiplantibacillus plantarum [Ueda 2014]
- 0.03 mM for gallocatechin gallate (in 50 mM Tris-HCl (pH 8.0), at 37°C); Lactiplantibacillus plantarum [Ueda 2014]
- 0.04 mM for epigallocatechin-3-O-(3-O-methyl) gallate (in 50 mM Tris-HCl (pH 8.0), at 37°C); Lactiplantibacillus plantarum, Lactiplantibacillus paraplantarum [Ueda 2014]
- 0.048 mM for Tannic acid; Penicillium chrysogenum [Rajakumar 1983]
- 0.05 mM for catechin gallate (in 50 mM Tris-HCl (pH 8.0), at 37°C); Lactiplantibacillus plantarum, Lactiplantibacillus paraplantarum [Ueda 2014]
- 0.05 mM for epicatechin gallate (in 50 mM Tris-HCl (pH 8.0), at 37°C); Lactiplantibacillus pentosus [Ueda 2014]
- 0.05 mM for Tannic acid; Aspergillus flavus [Yamada 1968a]
- 0.06 mM for epicatechin gallate (in 50 mM Tris-HCl (pH 8.0), at 37°C); Lactiplantibacillus paraplantarum [Ueda 2014]
- 0.06 mM for epigallocatechin gallate (in 50 mM Tris-HCl (pH 8.0), at 37°C); Lactiplantibacillus pentosus, Lactiplantibacillus paraplantarum [Ueda 2014]
- 0.06 mM for gallocatechin gallate (in 50 mM Tris-HCl (pH 8.0), at 37°C); Lactiplantibacillus paraplantarum [Ueda 2014]
- 0.07 mM for gallocatechin gallate (in 50 mM Tris-HCl (pH 8.0), at 37°C); Lactiplantibacillus pentosus [Ueda 2014]
- 0.08 mM for catechin gallate (in 50 mM Tris-HCl (pH 8.0), at 37°C); Lactiplantibacillus pentosus [Ueda 2014]
- 0.1 mM for epigallocatechin gallate (in 50 mM Tris-HCl (pH 8.0), at 37°C); Lactiplantibacillus plantarum [Ueda 2014]
- 0.14 mM for 1-O-Galloyl-beta-D-glucose; Aspergillus flavus [Yamada 1968a]
- 0.14 mM for Tannic acid (endogenous tannase, at 30°C, pH 6.0); Blastobotrys adeninivorans [Boeer 2009]
- 0.17 mM for Tannic acid (recombinant tannase, at 30°C, pH 6.0); Blastobotrys adeninivorans [Boeer 2009]
- 0.18 mM for Tannic acid (recombinant enzyme, pH 5.0, 30°C); Aspergillus niger [Fuentes-Garibay 2015]
- 0.21 mM for Tannic acid (pH 5.0, 40°C); Rhizopus arrhizus, Aspergillus foetidus [Mukherjee 2006]
- 0.21 mM for Tannic acid (pH 7.0, 37°C, recombinant wild-type enzyme); Streptomyces sviceus [Wang 2018]
- 0.23 mM for epicatechin gallate (recombinant enzyme, at pH 5.0 and 30°C); Aspergillus oryzae [Mizuno 2014]
- 0.23 mM for Tannic acid (at 60°C); Aspergillus niger [Mata-Gomez 2009]
- 0.24 mM for (-)-epigallocatechin gallate (recombinant enzyme, pH 6.0, 30°C); Aspergillus oryzae [Koseki 2018]
- 0.26 mM for epigallocatechin gallate (recombinant enzyme, at pH 5.0 and 30°C); Aspergillus oryzae [Mizuno 2014]
- 0.28 mM for Tannic acid; Aspergillus niger, Aspergillus sp. [Bhardwaj 2003, Li 2006]
- 0.29 mM for propyl gallate (immobilized enzyme, pH 5.0, 30°C); Aspergillus tubingensis [Wu 2016]
- 0.32 mM for epigallocatechin gallate (native enzyme, at pH 5.0 and 30°C); Aspergillus oryzae [Mizuno 2014]
- 0.34 mM for epicatechin gallate (native enzyme, at pH 5.0 and 30°C); Aspergillus oryzae [Mizuno 2014]
- 0.36 mM for (-)-epicatechin gallate (recombinant enzyme, pH 6.0, 30°C); Aspergillus oryzae [Koseki 2018]
- 0.37 mM for methyl gallate (in 50 mM Tris-HCl (pH 8.0), at 37°C); Lactiplantibacillus plantarum [Ueda 2014]
- 0.4 mM for Tannic acid (free enzyme, in citrate buffer (50 mM, pH 5.5), at 30°C); Aspergillus niger [Flores-Maltos 2011]
- 0.41 mM for (-)-gallocatechin gallate (recombinant enzyme, pH 6.0, 30°C); Aspergillus oryzae [Koseki 2018]
- 0.41 mM for Methyl 3,4,5-trihydroxybenzoate (at 60°C); Aspergillus niger [Mata-Gomez 2009]
- 0.41 mM for rosmarinic acid (pH 8.0, 50°C); Bacillus pumilus [Liang 2020]
- 0.41 mM for Tannic acid (pH 7.0, 37°C, recombinant mutant P356G); Streptomyces sviceus [Wang 2018]
- 0.433 mM for methyl gallate (free enzyme, in citrate buffer (50 mM, pH 5.5), at 30°C); Aspergillus niger [Flores-Maltos 2011]
- 0.445 mM for Tannic acid (pH and temperature not specified in the publication); Bacillus subtilis [Jana 2014]
- 0.45 mM for catechin gallate (native enzyme, at pH 5.0 and 30°C); Aspergillus oryzae [Mizuno 2014]
- 0.45 mM for propyl gallate (free enzyme, pH 5.0, 30°C); Aspergillus tubingensis [Wu 2016]
- 0.47 mM for catechin gallate (recombinant enzyme, at pH 5.0 and 30°C); Aspergillus oryzae [Mizuno 2014]
- 0.49 mM for Tannic acid (enzyme produced under submerged fermentation, at pH 7.0, 30°C); Aspergillus niger [Renovato 2011]
- 0.5 mM for methyl gallate (in 50 mM Tris-HCl (pH 8.0), at 37°C); Lactiplantibacillus paraplantarum [Ueda 2014]
- 0.529 mM for methyl gallate (Ca alginate-immobilized enzyme, in citrate buffer (50 mM, pH 5.5), at 30°C); Aspergillus niger [Flores-Maltos 2011]
- 0.53 mM for Tannic acid (pH 7.0, 37°C, recombinant flap domain-lacking enzyme mutant); Lactiplantibacillus plantarum [Wang 2018]
- 0.58 mM for Tannic acid (pH 7.0, 37°C, recombinant flap domain lacking enzyme mutant); Streptomyces sviceus [Wang 2018]
- 0.6 mM for (25R)-3beta-hydroxycholest-5-en-27-oate (solid-state fermentation of Aspergillus, 30°C); Aspergillus niger [Rana 2005]
- 0.62 mM for methyl gallate (at pH 8.0); Lactiplantibacillus plantarum [Iwamoto 2008]
- 0.62 mM for methyl gallate (wild type enzyme, in 25 mM Tris-HCl (pH 8.0), at 37°C); Lactiplantibacillus plantarum [Matoba 2013]
- 0.64 mM for (25R)-3beta-hydroxycholest-5-en-27-oate (submerged fermentation of Aspergillus, 30°C); Aspergillus niger [Rana 2005]
- 0.67 mM for methyl gallate (pH 7.0, 37°C, recombinant wild-type enzyme); Lactiplantibacillus plantarum [Wang 2018]
- 0.68 mM for (25R)-3beta-hydroxycholest-5-en-27-oate (liquid-surface fermentation of Aspergillus, 30°C); Aspergillus niger [Rana 2005]
- 0.7 mM for m-digallic acid (tannase II); Aspergillus oryzae [Beverini 1990]
- 0.77 mM for Tannic acid (pH pH 5.5, 30°C); Kluyveromyces marxianus [Mahmoud 2018]
- 0.78 mM for methyl gallate (enzyme produced under solid-state fermentation, at pH 7.0, 30°C); Aspergillus niger [Renovato 2011]
- 0.85 mM for 1-O-syringoyl-beta-D-glucose; Quercus robur [Niehaus 1997]
- 0.85 mM for propyl gallate (at pH 5.0 and 45°C); Aspergillus niger [Zhang 2014]
- 0.86 mM for (-)-catechin gallate (recombinant enzyme, pH 6.0, 30°C); Aspergillus oryzae [Koseki 2018]
- 0.86 mM for ethyl gallate (native enzyme, at pH 5.0 and 30°C); Aspergillus oryzae [Mizuno 2014]
- 0.86 mM for methyl gallate; Aspergillus flavus [Yamada 1968a]
- 0.87 mM for methyl gallate (in 50 mM Tris-HCl (pH 8.0), at 37°C); Lactiplantibacillus pentosus [Ueda 2014]
- 0.92 mM for ethyl protocatechuate (recombinant enzyme, pH 6.0, 30°C); Aspergillus oryzae [Koseki 2018]
- 0.94 mM for Tannic acid (pH 7.0, 37°C, recombinant mutant P356G); Lactiplantibacillus plantarum [Wang 2018]
- 0.95 mM for methyl gallate; Aspergillus niger [Bhardwaj 2003]
- 0.95 mM for methyl gallate (mutant enzyme D421A, in 25 mM Tris-HCl (pH 8.0), at 37°C); Lactiplantibacillus plantarum [Matoba 2013]
- 0.99 mM for m-digallic acid; Quercus robur [Niehaus 1997]
- 1 mM for methyl gallate (mutant enzyme E357A, in 25 mM Tris-HCl (pH 8.0), at 37°C); Lactiplantibacillus plantarum [Matoba 2013]
- 1-2 mM for propyl gallate (isoform Tan1, 37°C, pH not specified in the publication); Clostridium butyricum [Ristinmaa 2022]
- 1.02 mM for methyl gallate (native enzyme, at pH 5.0 and 30°C); Aspergillus oryzae [Mizuno 2014]
- 1.03 mM for (25R)-3beta-hydroxycholest-5-en-27-oate (pH 6.0); Aspergillus niger [Sabu 2005]
- 1.05 mM for Tannic acid (isozyme TAH I, pH 5.5, 20°C); Hypocreales sp. [Kasieczka-Burnecka 2007]
- 1.1 mM for methyl gallate (pH 7.0, 37°C, recombinant flap domain-lacking enzyme mutant); Lactiplantibacillus plantarum [Wang 2018]
- 1.11 mM for methyl gallate (recombinant enzyme, pH 6.0, 30°C); Aspergillus oryzae [Koseki 2018]
- 1.12 mM for propyl gallate (native enzyme, at pH 5.0 and 30°C); Aspergillus oryzae [Mizuno 2014]
- 1.23 mM for Tannic acid (pH 7.0, 37°C, recombinant wild-type enzyme); Lactiplantibacillus plantarum [Wang 2018]
- 1.3 mM for 1,6-di-O-galloyl-beta-D-glucose; Quercus robur [Niehaus 1997]
- 1.3 mM for ethyl gallate (recombinant enzyme, at pH 5.0 and 30°C); Aspergillus oryzae [Mizuno 2014]
- 1.3 mM for methyl gallate (pH 7.0, 37°C, recombinant mutant P356G); Lactiplantibacillus plantarum [Wang 2018]
- 1.38 mM for propyl gallate (recombinant enzyme, at pH 5.0 and 30°C); Aspergillus oryzae [Mizuno 2014]
- 1.4 mM for Tannic acid (enzyme produced under solid-state fermentation, at pH 7.0, 30°C); Aspergillus niger [Renovato 2011]
- 1.51 mM for Tannic acid (isozyme TAH II, pH 5.5, 20°C); Hypocreales sp. [Kasieczka-Burnecka 2007]
- 1.6 mM for methyl gallate; Selenomonas ruminantium [Skene 1995]
- 1.6 mM for methyl gallate (pH and temperature not specified in the publication); Selenomonas ruminantium [Jana 2014]
- 1.7 mM for methyl gallate (tannase I); Aspergillus oryzae [Beverini 1990]
- 1.82 mM for methyl gallate (at 45°C, in 50 mM citrate buffer at pH 5.0); Aspergillus niger [Ramos 2011]
- 1.9 mM for methyl gallate (at pH 2.0, 30°C); Aspergillus awamori [Beena 2010]
- 1.97 mM for methyl gallate (recombinant enzyme, at pH 5.0 and 30°C); Aspergillus oryzae [Mizuno 2014]
- 1.98 mM for Tannic acid (recombinant enzyme, pH 5.0, 20°C); Aspergillus niger [Fuentes-Garibay 2015]
- 10.8 mM for methyl gallate (isoform Tan1, 37°C, pH not specified in the publication); Clostridium butyricum [Ristinmaa 2022]
- 12 mM for propyl gallate (in 0.5 M citrate phosphate buffer, pH 5.0, at 50°C); Talaromyces variabilis [Sharma 2008]
- 12.05 mM for methyl gallate (at 65°C, in 50 mM citrate buffer at pH 5.0); Aspergillus niger [Ramos 2011]
- 12.7 mM for 1-O-anisoyl-beta-D-glucose; Quercus robur [Niehaus 1997]
- 14 mM for methyl gallate (in 0.5 M citrate phosphate buffer, pH 5.0, at 50°C); Talaromyces variabilis [Sharma 2008]
- 14.01 mM for Tannic acid (pH 5.0, 45°C); Aspergillus nidulans [Goncalves 2011]
- 16.94 mM for pyrogallol (pH 5.0, 45°C); Aspergillus nidulans [Goncalves 2011]
- 17.5 mM for 1-O-vanilloyl-beta-D-glucose; Quercus robur [Niehaus 1997]
- 2 mM for 1-O-benzoyl-beta-D-glucose; Quercus robur [Niehaus 1997]
- 2 mM for m-digallic acid (tannase I); Aspergillus oryzae [Beverini 1990]
- 2-2.2 mM for propyl gallate (isoform Tan2, 37°C, pH not specified in the publication); Clostridium butyricum [Ristinmaa 2022]
- 2-3 mM for beta-glucogallin (isoform Tan2, 37°C, pH not specified in the publication); Clostridium butyricum [Ristinmaa 2022]
- 2-3.4 mM for methyl gallate (isoform Tan2, 37°C, pH not specified in the publication); Clostridium butyricum [Ristinmaa 2022]
- 2.05 mM for propyl gallate; Aspergillus niger [Bhardwaj 2003]
- 2.06 mM for methyl gallate (at 40°C, in 50 mM citrate buffer at pH 5.0); Aspergillus niger [Ramos 2011]
- 2.1 mM for 1-O-p-hydroxybenzoyl-beta-D-glucose; Quercus robur [Niehaus 1997]
- 2.3 mM for 1,2,6-Tri-O-galloyl-beta-D-glucose; Quercus robur [Niehaus 1997]
- 2.3 mM for ethyl gallate; Quercus robur [Niehaus 1997]
- 2.4 mM for methyl gallate (pH 7.0, 37°C, recombinant mutant G384P); Streptomyces sviceus [Wang 2018]
- 2.4 mM for propyl gallate; Quercus robur [Niehaus 1997]
- 23.75 mM for Tannic acid (Ca alginate-immobilized enzyme, in citrate buffer (50 mM, pH 5.5), at 30°C); Aspergillus niger [Flores-Maltos 2011]
- 24.3 mM for methyl gallate (isoform Tan3, 37°C, pH not specified in the publication); Clostridium butyricum [Ristinmaa 2022]
- 3.3 mM for methyl gallate (pH 7.0, 37°C, recombinant wild-type enzyme); Streptomyces sviceus [Wang 2018]
- 3.3 mM for Tannic acid (purified enzyme, at pH 5.0 and 37°C); Penicillium chrysogenum [Gayen 2013]
- 3.5 mM for beta-glucogallin (isoform Tan1, 37°C, pH not specified in the publication); Clostridium butyricum [Ristinmaa 2022]
- 3.5 mM for methyl gallate (pH 7.0, 37°C, recombinant flap domain lacking enzyme mutant); Streptomyces sviceus [Wang 2018]
- 3.5 mM for methyl gallate (recombinant tannase, at 30°C, pH 6.0); Blastobotrys adeninivorans [Boeer 2009]
- 3.57 mM for Tannic acid (purified enzyme); Fusarium subglutinans [Hamdy 2008]
- 3.61 mM for propyl gallate (pH 5.0, 35°C); Aspergillus fumigatus [Cavalcanti 2018]
- 3.7 mM for methyl gallate (pH and temperature not specified in the publication); Enterobacter sp. [Sharma 2011, Jana 2014]
- 32 mM for Tannic acid (in 0.5 M citrate phosphate buffer, pH 5.0, at 50°C); Talaromyces variabilis [Sharma 2008]
- 32 mM for Tannic acid (pH 5.0, 50°C); Talaromyces variabilis [Sharma 2007]
- 4 mM for 1-O-Veratroyl-beta-D-glucose; Quercus robur [Niehaus 1997]
- 4.06 mM for methyl gallate (at 50°C, in 50 mM citrate buffer at pH 5.0); Aspergillus niger [Ramos 2011]
- 4.1 mM for chlorogenic acid; Quercus robur [Niehaus 1997]
- 4.13 mM for Tannic acid (pH 5.0, 37°C); Aspergillus oryzae [Abdel-Naby 2016]
- 4.35 mM for methyl gallate (at 55°C, in 50 mM citrate buffer at pH 5.0); Aspergillus niger [Ramos 2011]
- 4.4 mM for methyl gallate (endogenous tannase, at 30°C, pH 6.0); Blastobotrys adeninivorans [Boeer 2009]
- 4.47 mM for methyl gallate (at 60°C, in 50 mM citrate buffer at pH 5.0); Aspergillus niger [Ramos 2011]
- 4.7 mM for 6-O-galloyl-beta-D-glucose; Quercus robur [Niehaus 1997]
- 4.78 mM for methyl gallate (pH 5.0, 45°C); Aspergillus nidulans [Goncalves 2011]
- 4.94 mM for methyl gallate (at 20°C, in 50 mM citrate buffer at pH 5.0); Aspergillus niger [Ramos 2011]
- 5.06 mM for methyl gallate (at 35°C, in 50 mM citrate buffer at pH 5.0); Aspergillus niger [Ramos 2011]
- 5.11 mM for methyl gallate (at 25°C, in 50 mM citrate buffer at pH 5.0); Aspergillus niger [Ramos 2011]
- 5.17 mM for methyl gallate (at 30°C, in 50 mM citrate buffer at pH 5.0); Aspergillus niger [Ramos 2011]
- 5.5 mM for 3,6-di-O-galloyl-beta-D-glucose; Quercus robur [Niehaus 1997]
- 5.5 mM for Tannic acid (at pH 5.5, 37°C); Trametes elegans [Ordonez 2011]
- 5.9 mM for 1,2,3,4,6-pentagalloyl glucose; Quercus robur [Niehaus 1997]
- 6 mM for 1-O-Protocatechuoyl-beta-D-glucose; Quercus robur [Niehaus 1997]
- 6 mM for 4-O-meta-digalloyl-1,2,3,6-tetra-O-galloyl beta-D-glucose; Quercus robur [Niehaus 1997]
- 6.2 mM for methyl gallate (tannase II); Aspergillus oryzae [Beverini 1990]
- 6.28 mM for methyl gallate (pH 5.0, 35°C); Aspergillus fumigatus [Cavalcanti 2018]
- 6.38 mM for Tannic acid (pH 5.0, 35°C); Aspergillus fumigatus [Cavalcanti 2018]
- 6.6 mM for Tannic acid (crude enzyme, at pH 5.0 and 37°C); Penicillium chrysogenum [Gayen 2013]
- 6.9 mM for 1,2,3,6-tetra-O-galloyl-beta-D-glucose; Quercus robur [Niehaus 1997]
- 7.2 mM for propyl gallate (isoform Tan3, 37°C, pH not specified in the publication); Clostridium butyricum [Ristinmaa 2022]
- 7.41 mM for methyl gallate (enzyme produced under submerged fermentation, at pH 7.0, 30°C); Aspergillus niger [Renovato 2011]
- 7.69 mM for propyl gallate (pH 5.0, 45°C); Aspergillus nidulans [Goncalves 2011]
- 71.4 mM for methyl gallate; Quercus robur [Niehaus 1997]
- 9 mM for beta-glucogallin (isoform Tan3, 37°C, pH not specified in the publication); Clostridium butyricum [Ristinmaa 2022]
- 9.1 mM for 1-O-Galloyl-beta-D-glucose; Quercus robur [Niehaus 1997]

kcat:
- 0.06 s-1 for epigallocatechin-3-O-(3-O-methyl) gallate (in 50 mM Tris-HCl (pH 8.0), at 37°C); Lactiplantibacillus pentosus [Ueda 2014]
- 0.26 s-1 for epigallocatechin-3-O-(3-O-methyl) gallate (in 50 mM Tris-HCl (pH 8.0), at 37°C); Lactiplantibacillus plantarum [Ueda 2014]
- 0.35 s-1 for epigallocatechin-3-O-(3-O-methyl) gallate (in 50 mM Tris-HCl (pH 8.0), at 37°C); Lactiplantibacillus paraplantarum [Ueda 2014]
- 0.39 s-1 for ethyl protocatechuate (recombinant enzyme, pH 6.0, 30°C); Aspergillus oryzae [Koseki 2018]
- 0.42 s-1 for epicatechin gallate (in 50 mM Tris-HCl (pH 8.0), at 37°C); Lactiplantibacillus pentosus [Ueda 2014]
- 0.44 s-1 for epigallocatechin gallate (in 50 mM Tris-HCl (pH 8.0), at 37°C); Lactiplantibacillus pentosus [Ueda 2014]
- 0.53 s-1 for methyl gallate (mutant enzyme E357A, in 25 mM Tris-HCl (pH 8.0), at 37°C); Lactiplantibacillus plantarum [Matoba 2013]
- 0.89 s-1 for gallocatechin gallate (in 50 mM Tris-HCl (pH 8.0), at 37°C); Lactiplantibacillus plantarum [Ueda 2014]
- 1.12 s-1 for epigallocatechin gallate (in 50 mM Tris-HCl (pH 8.0), at 37°C); Lactiplantibacillus plantarum [Ueda 2014]
- 1.12 s-1 for gallocatechin gallate (in 50 mM Tris-HCl (pH 8.0), at 37°C); Lactiplantibacillus pentosus [Ueda 2014]
- 1.48 s-1 for catechin gallate (in 50 mM Tris-HCl (pH 8.0), at 37°C); Lactiplantibacillus pentosus [Ueda 2014]
- 1.49 s-1 for epicatechin gallate (in 50 mM Tris-HCl (pH 8.0), at 37°C); Lactiplantibacillus plantarum [Ueda 2014]
- 103.4 s-1 for epicatechin gallate (native enzyme, at pH 5.0 and 30°C); Aspergillus oryzae [Mizuno 2014]
- 104.6 s-1 for Tannic acid (pH 7.0, 37°C, recombinant flap domain lacking enzyme mutant); Streptomyces sviceus [Wang 2018]
- 11.08 s-1 for epicatechin gallate (in 50 mM Tris-HCl (pH 8.0), at 37°C); Lactiplantibacillus paraplantarum [Ueda 2014]
- 1109 s-1 for methyl gallate (at 50°C, in 50 mM citrate buffer at pH 5.0); Aspergillus niger [Ramos 2011]
- 111.93 s-1 for propyl gallate (pH 5.0, 35°C); Aspergillus fumigatus [Cavalcanti 2018]
- 115.5 s-1 for methyl gallate (pH 7.0, 37°C, recombinant flap domain-lacking enzyme mutant); Lactiplantibacillus plantarum [Wang 2018]
- 136 s-1 for propyl gallate (isoform Tan2, 37°C, pH not specified in the publication); Clostridium butyricum [Ristinmaa 2022]
- 1364 s-1 for methyl gallate (at 55°C, in 50 mM citrate buffer at pH 5.0); Aspergillus niger [Ramos 2011]
- 14.29 s-1 for epigallocatechin gallate (in 50 mM Tris-HCl (pH 8.0), at 37°C); Lactiplantibacillus paraplantarum [Ueda 2014]
- 15.9 s-1 for propyl gallate (isoform Tan3, 37°C, pH not specified in the publication); Clostridium butyricum [Ristinmaa 2022]
- 15.95 s-1 for methyl gallate (in 50 mM Tris-HCl (pH 8.0), at 37°C); Lactiplantibacillus pentosus [Ueda 2014]
- 152.86 s-1 for methyl gallate (pH 5.0, 35°C); Aspergillus fumigatus [Cavalcanti 2018]
- 1564 s-1 for methyl gallate (at 60°C, in 50 mM citrate buffer at pH 5.0); Aspergillus niger [Ramos 2011]
- 17.02 s-1 for methyl gallate (at 20°C, in 50 mM citrate buffer at pH 5.0); Aspergillus niger [Ramos 2011]
- 18.6 s-1 for propyl gallate (native enzyme, at pH 5.0 and 30°C); Aspergillus oryzae [Mizuno 2014]
- 187 s-1 for methyl gallate (isoform Tan2, 37°C, pH not specified in the publication); Clostridium butyricum [Ristinmaa 2022]
- 19 s-1 for ethyl gallate (native enzyme, at pH 5.0 and 30°C); Aspergillus oryzae [Mizuno 2014]
- 2.41 s-1 for catechin gallate (in 50 mM Tris-HCl (pH 8.0), at 37°C); Lactiplantibacillus plantarum [Ueda 2014]
- 2.5 s-1 for methyl gallate (mutant enzyme D421A, in 25 mM Tris-HCl (pH 8.0), at 37°C); Lactiplantibacillus plantarum [Matoba 2013]
- 20.5 s-1 for propyl gallate (recombinant enzyme, at pH 5.0 and 30°C); Aspergillus oryzae [Mizuno 2014]
- 209 s-1 for beta-glucogallin (isoform Tan2, 37°C, pH not specified in the publication); Clostridium butyricum [Ristinmaa 2022]
- 213 s-1 for beta-glucogallin (isoform Tan1, 37°C, pH not specified in the publication); Clostridium butyricum [Ristinmaa 2022]
- 26.9 s-1 for methyl gallate (isoform Tan1, 37°C, pH not specified in the publication); Clostridium butyricum [Ristinmaa 2022]
- 2611 s-1 for methyl gallate (at 65°C, in 50 mM citrate buffer at pH 5.0); Aspergillus niger [Ramos 2011]
- 27.7 s-1 for methyl gallate (recombinant enzyme, pH 6.0, 30°C); Aspergillus oryzae [Koseki 2018]
- 32 s-1 for propyl gallate (isoform Tan1, 37°C, pH not specified in the publication); Clostridium butyricum [Ristinmaa 2022]
- 362.24 s-1 for Tannic acid (pH 5.0, 35°C); Aspergillus fumigatus [Cavalcanti 2018]
- 45.9 s-1 for methyl gallate (isoform Tan3, 37°C, pH not specified in the publication); Clostridium butyricum [Ristinmaa 2022]
- 459 s-1 for beta-glucogallin (isoform Tan3, 37°C, pH not specified in the publication); Clostridium butyricum [Ristinmaa 2022]
- 46.02 s-1 for methyl gallate (in 50 mM Tris-HCl (pH 8.0), at 37°C); Lactiplantibacillus plantarum [Ueda 2014]
- 52.48 s-1 for methyl gallate (at 25°C, in 50 mM citrate buffer at pH 5.0); Aspergillus niger [Ramos 2011]
- 551.4 s-1 for Tannic acid (pH 5.0, 37°C); Aspergillus oryzae [Abdel-Naby 2016]
- 580.1 s-1 for methyl gallate (at 40°C, in 50 mM citrate buffer at pH 5.0); Aspergillus niger [Ramos 2011]
- 60.2 s-1 for methyl gallate (recombinant enzyme, at pH 5.0 and 30°C); Aspergillus oryzae [Mizuno 2014]
- 60.7 s-1 for methyl gallate (pH 7.0, 37°C, recombinant flap domain lacking enzyme mutant); Streptomyces sviceus [Wang 2018]
- 60.99 s-1 for methyl gallate (at 35°C, in 50 mM citrate buffer at pH 5.0); Aspergillus niger [Ramos 2011]
- 601.4 s-1 for methyl gallate (at 45°C, in 50 mM citrate buffer at pH 5.0); Aspergillus niger [Ramos 2011]
- 62.1 s-1 for epigallocatechin gallate (recombinant enzyme, at pH 5.0 and 30°C); Aspergillus oryzae [Mizuno 2014]
- 62.6 s-1 for Tannic acid (pH 7.0, 37°C, recombinant wild-type enzyme); Lactiplantibacillus plantarum [Wang 2018]
- 64.5 s-1 for catechin gallate (recombinant enzyme, at pH 5.0 and 30°C); Aspergillus oryzae [Mizuno 2014]
- 64.7 s-1 for Tannic acid (pH 7.0, 37°C, recombinant wild-type enzyme); Streptomyces sviceus [Wang 2018]
- 66.9 s-1 for Tannic acid (pH 7.0, 37°C, recombinant mutant P356G); Lactiplantibacillus plantarum [Wang 2018]
- 67.5 s-1 for epicatechin gallate (recombinant enzyme, at pH 5.0 and 30°C); Aspergillus oryzae [Mizuno 2014]
- 69.2 s-1 for Tannic acid (pH 7.0, 37°C, recombinant flap domain-lacking enzyme mutant); Lactiplantibacillus plantarum [Wang 2018]
- 69.9 s-1 for methyl gallate (pH 7.0, 37°C, recombinant wild-type enzyme); Streptomyces sviceus [Wang 2018]
- 7 s-1 for (-)-epigallocatechin gallate (recombinant enzyme, pH 6.0, 30°C); Aspergillus oryzae [Koseki 2018]
- 70.2 s-1 for methyl gallate (native enzyme, at pH 5.0 and 30°C); Aspergillus oryzae [Mizuno 2014]
- 70.3 s-1 for methyl gallate (pH 7.0, 37°C, recombinant mutant P356G); Streptomyces sviceus [Wang 2018]
- 72.73 s-1 for methyl gallate (in 50 mM Tris-HCl (pH 8.0), at 37°C); Lactiplantibacillus paraplantarum [Ueda 2014]
- 74 s-1 for methyl gallate (wild type enzyme, in 25 mM Tris-HCl (pH 8.0), at 37°C); Lactiplantibacillus plantarum [Matoba 2013]
- 78.01 s-1 for methyl gallate (at 30°C, in 50 mM citrate buffer at pH 5.0); Aspergillus niger [Ramos 2011]
- 79.8 s-1 for catechin gallate (native enzyme, at pH 5.0 and 30°C); Aspergillus oryzae [Mizuno 2014]
- 79.8 s-1 for methyl gallate (pH 7.0, 37°C, recombinant mutant P356G); Lactiplantibacillus plantarum [Wang 2018]
- 8.1 s-1 for catechin gallate (in 50 mM Tris-HCl (pH 8.0), at 37°C); Lactiplantibacillus paraplantarum [Ueda 2014]
- 8.5 s-1 for (-)-gallocatechin gallate (recombinant enzyme, pH 6.0, 30°C); Aspergillus oryzae [Koseki 2018]
- 85.1 s-1 for Tannic acid (pH 7.0, 37°C, recombinant mutant G384P); Streptomyces sviceus [Wang 2018]
- 86.1 s-1 for epigallocatechin gallate (native enzyme, at pH 5.0 and 30°C); Aspergillus oryzae [Mizuno 2014]
- 9.2 s-1 for gallocatechin gallate (in 50 mM Tris-HCl (pH 8.0), at 37°C); Lactiplantibacillus paraplantarum [Ueda 2014]
- 9.3 s-1 for (-)-epicatechin gallate (recombinant enzyme, pH 6.0, 30°C); Aspergillus oryzae [Koseki 2018]
- 9.5 s-1 for (-)-catechin gallate (recombinant enzyme, pH 6.0, 30°C); Aspergillus oryzae [Koseki 2018]
- 9.8 s-1 for ethyl gallate (recombinant enzyme, at pH 5.0 and 30°C); Aspergillus oryzae [Mizuno 2014]
- 99.4 s-1 for methyl gallate (pH 7.0, 37°C, recombinant wild-type enzyme); Lactiplantibacillus plantarum [Wang 2018]

References:
[Rajakumar 1983] Rajakumar, G.S.; Nandy, S.C. Isolation, purification, and some properties of Penicillium chrysogenum tannase (1983), Appl. Environ. Microbiol., 46, 525-527.
[Yamada 1968a] Yamada, H.; Adachi, O.; Watanabe, M.; Sato, N. Studies on fungal tannase. Part I. Formation, purification and catalytic properties of tannase of Aspergillus flavus (1968), Agric. Biol. Chem., 32, 1070-1078.
[Niehaus 1997] Niehaus, J.U.; Gross, G.G. A gallotannin degrading esterase from leaves of pedunculate oak (1997), Phytochemistry, 45, 1555-1560.
[Beverini 1990] Beverini, M.; Metche, M. Identification, purification and physicochemical properties of tannase of Aspergillus orizae (1990), Sci. Aliments, 10, 807-816.
[Skene 1995] Skene, I.K.; Brooker, J.D. Characterization of tannin acylhydrolase activity in the ruminal bacterium Selenomonas ruminantium (1995), Anaerobe, 1, 321-327.
[Yu 2003] Yu, X.W.; Li, Y.Q.; Wang, C.X.; Wu, D. Immobilization of tannase by microencapsulation and its kinetic characteristics (2003), Biotechnol. Appl. Biochem., 40, 151-155.
[Bhardwaj 2003] Bhardwaj, R.; Singh, B.; Bhat, T.K. Purification and characterization of tannin acyl hydrolase from Aspergillus niger MTCC 2425 (2003), J. Basic Microbiol., 43, 449-461.
[Kar 2003] Kar, B.; Banerjee, R.; Bhattacharyya, B.C. Effect of additives on the behavioural properties of tannin acyl hydrolase (2003), Proc. Biochem., 38, 1285-1293.
[Sabu 2005] Sabu, A.; Kiran, G.S.; Pandey, A. Purification and characterization of tannin acyl hydrolase from Aspergillus niger ATCC 16620 (2005), Food Technol. Biotechnol., 43, 133-138.
[Rana 2005] Rana, N.K.; Bhat, T.K. Effect of fermentation system on the production and properties of tannase of Aspergillus niger van Tieghem MTCC 2425 (2005), J. Gen. Appl. Microbiol., 51, 203-212.
[Kasieczka-Burnecka 2007] Kasieczka-Burnecka, M.; Kuc, K.; Kalinowska, H.; Knap, M.; Turkiewicz, M. Purification and characterization of two cold-adapted extracellular tannin acyl hydrolases from an Antarctic strain Verticillium sp. P9 (2007), Appl. Microbiol. Biotechnol., 77, 77-89.
[Sharma 2007] Sharma, S.; Agarwal, L.; Saxena, R.K. Purification, immobilization and characterization of tannase from Penicillium variable (2007), Biores. Technol., 99, 2544-2551.
[Battestin 2007b] Battestin, V.; Macedo, G.A. Purification and biochemical characterization of tannase from a newly isolated strain of Paecilomyces variotii (2007), Food Biotechnol., 21, 207-216.
[Li 2006] Li, M.; Kai, Y.; Qiang, H.; Dongying, J. Biodegradation of gallotannins and ellagitannins (2006), J. Basic Microbiol., 46, 68-84.
[Mukherjee 2006] Mukherjee, G.; Banerjee, R. Effects of temperature, pH and additives on the activity of tannase produced by a co-culture of Rhizopus oryzae and Aspergillus foetidus (2006), World J. Microbiol. Biotechnol., 22, 207-212.
[Sharma 2008] Sharma, S.; Agarwal, L.; Saxena, R.K. Purification, immobilization and characterization of tannase from Penicillium variable (2008), Bioresour. Technol., 99, 2544-2551.
[Iwamoto 2008] Iwamoto, K.; Tsuruta, H.; Nishitaini, Y.; Osawa, R. Identification and cloning of a gene encoding tannase (tannin acylhydrolase) from Lactobacillus plantarum ATCC 14917(T) (2008), Syst. Appl. Microbiol., 31, 269-277.
[Mata-Gomez 2009] Mata-Gomez, M.; Rodriguez, L.V.; Ramos, E.L.; Renovato, J.; Cruz-Hernandez, M.A.; Rodriguez, R.; Contreras, J.; Aguilar, C.N. A novel tannase from the xerophilic fungus Aspergillus niger GH1 (2009), J. Microbiol. Biotechnol., 19, 987-996.
[Hamdy 2008] Hamdy, H. Purification and characterisation of a newly isolated stable long-life Tannase produced by F. subglutinans (Wollenweber and Reinking) Nelson et al (2008), J. Pharm. Innov., 3, 142-151.
[Boeer 2009] Boeer, E.; Bode, R.; Mock, H.P.; Piontek, M.; Kunze, G. Atan1p-an extracellular tannase from the dimorphic yeast Arxula adeninivorans: molecular cloning of the ATAN1 gene and characterization of the recombinant enzyme (2009), Yeast, 26, 323-337.
[Ramos 2011] Ramos, E.L.; Mata-Gomez, M.A.; Rodriguez-Duran, L.V.; Belmares, R.E.; Rodriguez-Herrera, R.; Aguilar, C.N. Catalytic and thermodynamic properties of a tannase produced by Aspergillus niger GH1 grown on polyurethane foam (2011), Appl. Biochem. Biotechnol., 165, 1141-1151.
[Renovato 2011] Renovato, J.; Gutierrez-Sanchez, G.; Rodriguez-Duran, L.V.; Bergman, C.; Rodriguez, R.; Aguilar, C.N. Differential properties of Aspergillus niger tannase produced under solid-state and submerged fermentations (2011), Appl. Biochem. Biotechnol., 165, 382-395.
[Flores-Maltos 2011] Flores-Maltos, A.; Rodriguez-Duran, L.V.; Renovato, J.; Contreras, J.C.; Rodriguez, R.; Aguilar, C.N. Catalytical properties of free and immobilized Aspergillus niger tannase (2011), Enzyme Res., 2011, 768183.
[Beena 2010] Beena, P.S.; Soorej, M.B.; Elyas, K.K.; Sarita, G.B.; Chandrasekaran, M. Acidophilic tannase from marine Aspergillus awamori BTMFW032 (2010), J. Microbiol. Biotechnol., 20, 1403-1414.
[Goncalves 2011] Goncalves, H.; Riul, A.; Terenzi, H.; Jorge, J.; Guimaraes, L. Extracellular tannase from Emericella nidulans showing hypertolerance to temperature and organic solvents (2011), J. Mol. Catal. B, 71, 29-35.
[Sharma 2011] Sharma, K.; John, P. Purification and characterization of tannase and tannase gene from Enterobacter sp. (2011), Process Biochem., 46, 240-244.
[Ordonez 2011] Ordonez, R.; Colombo, I.; Alberto, M.; Isla, M. Production of tannase from wood-degrading fungus using as substrate plant residues: purification and characterization (2011), World J. Microbiol. Biotechnol., 27, 2325-2333.
[Gayen 2013] Gayen, S.; Ghosh, U. Purification and characterization of tannin acyl hydrolase produced by mixed solid state fermentation of wheat bran and marigold flower by Penicillium notatum NCIM 923 (2013), BioMed Res. Int., 2013, 596380.
[Jana 2014] Jana, A.; Halder, S.K.; Banerjee, A.; Paul, T.; Pati, B.R.; Mondal, K.C.; Das Mohapatra, P.K. Biosynthesis, structural architecture and biotechnological potential of bacterial tannase: a molecular advancement (2014), Biores. Technol., 157, 327-340.
[Ueda 2014] Ueda, S.; Nomoto, R.; Yoshida, K.; Osawa, R. Comparison of three tannases cloned from closely related Lactobacillus species: L. plantarum, L. paraplantarum, and L. pentosus (2014), BMC Microbiol., 14, 87.
[Mizuno 2014] Mizuno, T.; Shiono, Y.; Koseki, T. Biochemical characterization of Aspergillus oryzae native tannase and the recombinant enzyme expressed in Pichia pastoris (2014), J. Biosci. Bioeng., 118, 392-395.
[Zhang 2014] Zhang, S.; Chen, S.; Huang, J.; Lin, J.; Nong, J.; Zhu, H.; Cao, Y. Preparation and properties of high activity tannase with Aspergillus niger T3-5-1 (2014), Mod. Food Sci. Technol., 30, 137-143.
[Matoba 2013] Matoba, Y.; Tanaka, N.; Noda, M.; Higashikawa, F.; Kumagai, T.; Sugiyama, M. Crystallographic and mutational analyses of tannase from Lactobacillus plantarum (2013), Proteins, 81, 2052-2058.
[Cavalcanti 2018] Cavalcanti, R.M.F.; Jorge, J.A.; Guimaraes, L.H.S. Characterization of Aspergillus fumigatus CAS-21 tannase with potential for propyl gallate synthesis and treatment of tannery effluent from leather industry (2018), 3 Biotech, 8, 270 .
[Roy 2018] Roy, S.; Parvin, R.; Ghosh, S.; Bhattacharya, S.; Maity, S.; Banerjee, D. Occurrence of a novel tannase (tanBLP) in endophytic Streptomyces sp. AL1L from the leaf of Ailanthus excelsa Roxb (2018), 3 Biotech, 8, 33 .
[Wang 2018] Wang, D.; Liu, Y.; Lv, D.; Hu, X.; Zhong, Q.; Zhao, Y.; Wu, M. Substrates specificity of tannase from Streptomyces sviceus and Lactobacillus plantarum (2018), AMB Express, 8, 147 .
[Wu 2016] Wu, C.; Xu, C.; Ni, H.; Yang, Q.; Cai, H.; Xiao, A. Preparation and characterization of tannase immobilized onto carboxyl-functionalized superparamagnetic ferroferric oxide nanoparticles (2016), Biores. Technol., 205, 67-74 .
[Mahmoud 2018] Mahmoud, A.E.; Fathy, S.A.; Rashad, M.M.; Ezz, M.K.; Mohammed, A.T. Purification and characterization of a novel tannase produced by Kluyveromyces marxianus using olive pomace as solid support, and its promising role in gallic acid production (2018), Int. J. Biol. Macromol., 107, 2342-2350 .
[Abdel-Naby 2016] Abdel-Naby, M.A.; El-Tanash, A.B.; Sherief, A.D. Structural characterization, catalytic, kinetic and thermodynamic properties of Aspergillus oryzae tannase (2016), Int. J. Biol. Macromol., 92, 803-811 .
[Koseki 2018] Koseki, T.; Ichikawa, K.; Sasaki, K.; Shiono, Y. Characterization of a novel Aspergillus oryzae tannase expressed in Pichia pastoris (2018), J. Biosci. Bioeng., 126, 553-558 .
[Fuentes-Garibay 2015] Fuentes-Garibay, J.A.; Aguilar, C.N.; Rodriguez-Herrera, R.; Guerrero-Olazaran, M.; Viader-Salvado, J.M. Tannase sequence from a xerophilic Aspergillus niger strain and production of the enzyme in Pichia pastoris (2015), Mol. Biotechnol., 57, 439-447 .
[Liang 2020] Liang, W.; Xiong, T.; Wang, X.; Deng, H.; Bai, Y.; Fan, T.P.; Zheng, X.; Cai, Y. A novel feruloyl esterase with high rosmarinic acid hydrolysis activity from Bacillus pumilus W3 (2020), Int. J. Biol. Macromol., 161, 525-530.
[Ristinmaa 2022] Ristinmaa, A.S.; Coleman, T.; Cesar, L.; Langborg Weinmann, A.; Mazurkewich, S.; Braenden, G.; Hasani, M.; Larsbrink, J. Structural diversity and substrate preferences of three tannase enzymes encoded by the anaerobic bacterium Clostridium butyricum (2022), J. Biol. Chem., 298, 101758.